5-phospho-alpha-D-ribose 1-diphosphate biosynthesis in Methanosarcina acetivorans (strain ATCC 35395 / DSM 2834 / JCM 12185 / C2A)

Class: Metabolic intermediate biosynthesis

Sub-pathway: 5-phospho-alpha-D-ribose 1-diphosphate from D-ribose 5-phosphate (route I)
Step 1 of 1: Ribose-phosphate pyrophosphokinase, gene prs (MA_1167), UniProt Q8TRK8, EC 2.7.6.1
  D-ribose 5-phosphate + ATP = 5-phospho-alpha-D-ribose 1-diphosphate + AMP + H(+) [RHEA:15609]
  Cofactors: Mg(2+)
  Location: Cytoplasm
  Function: Involved in the biosynthesis of the central metabolite phospho-alpha-D-ribosyl-1-pyrophosphate (PRPP) via the transfer of pyrophosphoryl group from ATP to 1-hydroxyl of ribose-5-phosphate (Rib-5-P).
  Evidence for the pathway: by sequence model
